Organism: Cupriavidus necator (strain ATCC 17699 / DSM 428 / KCTC 22496 / NCIMB 10442 / H16 / Stanier 337) (Ralstonia eutropha)

Sub-pathway: lipid IV(A) from (3R)-3-hydroxytetradecanoyl-[acyl-carrier-protein] and UDP-N-acetyl-alpha-D-glucosamine
Step 1 of 6: Acyl-[acyl-carrier-protein]--UDP-N-acetylglucosamine O-acyltransferase, gene lpxA (H16_A2043), UniProt Q0KA28, EC 2.3.1.129
  a (3R)-hydroxyacyl-[ACP] + UDP-N-acetyl-alpha-D-glucosamine = a UDP-3-O-[(3R)-3-hydroxyacyl]-N-acetyl-alpha-D-glucosamine + holo-[ACP] [RHEA:67812]
  Location: Cytoplasm
  Evidence for the pathway: by sequence model
Step 2 of 6: UDP-3-O-acyl-N-acetylglucosamine deacetylase, gene lpxC (H16_A3266), UniProt Q0K6N1, EC 3.5.1.108
  a UDP-3-O-[(3R)-3-hydroxyacyl]-N-acetyl-alpha-D-glucosamine + H2O = a UDP-3-O-[(3R)-3-hydroxyacyl]-alpha-D-glucosamine + acetate [RHEA:67816]
  Cofactors: Zn(2+)
  Evidence for the pathway: by sequence model
Step 6 of 6: Tetraacyldisaccharide 4'-kinase, gene lpxK (H16_A0606), UniProt Q0KE17, EC 2.7.1.130
  a lipid A disaccharide + ATP = a lipid IVA + ADP + H(+) [RHEA:67840]
  Evidence for the pathway: by sequence model

Pathway: lipid IV(A) biosynthesis (glycolipid biosynthesis) in Cupriavidus necator (strain ATCC 17699 / DSM 428 / KCTC 22496 / NCIMB 10442 / H16 / Stanier 337) (Ralstonia eutropha).
